Text mining of the figure suggests these Homo sapiens genes: PAM, LRIT1, SHCBP1, CTSC, ABCB6, SMAD5-AS1, DEGS1

Caption: Comprehensive analysis of DEGs and DAMs in the pathway of lignin synthesis
Paper: Integrated Metabolome and Transcriptome Analysis of Gibberellins Mediated the Circadian Rhythm of Leaf Elongation by Regulating Lignin Synthesis in Maize. Qingqing Yao, et al. Int J Mol Sci. 2024 Mar;25(5). PMC10931980, F5
Pathway figure: Integrated Metabolome and Transcriptome Analysis of Gibberellins Mediated the Circadian Rhythm of Leaf Elongation by Regulating Lignin Synthesis in Maize
